YCR102C (SGD:S000000699)
Organism: Saccharomyces cerevisiae S288C
Type: Gene Ontology causal activity model

Annotated activities:
- YCR102C acts in cellular response to acidic pH [direct assay: PMID 31374572]
- YCR102C acts in response to copper ion [mutant phenotype: PMID 15886332]
- YCR102C has no recorded molecular function [no data found: GO_REF:0000015]
Other statements:
- YCR102C has no recorded location [no data found: GO_REF:0000015]